Automatic matches of the figure's words to Homo sapiens gene names (unchecked): SLC2A5, PDC, IFNR, FAS, GLS, SLC1A5, C2

Caption: Overview of major carbohydrate metabolic pathways. Carbohydrates are highlighted in red with the major contributions of the respective pathways described in the brackets. ETC, electron transport chain; F-1-P, fructose-1-phosphate; F-1,6-BP, fructose 1,6-bisphosphate; FAD, flavin adenine dinucleotide; FAS, fatty acid synthase; FAO, fatty acid oxidation; GLS, glutaminase; GLUT1, glucose transporter 1; NAD, nicotinamide adenine dinucleotide; OXPHOS, oxidative phosphorylation; PPP, pentose phosphate pathway; SGLT1, sodium/glucose con-transporter 1; SLC1A5, neutral amino acid transporter family 1 member 5; SLC2A5, neutral amino acid transporter family 2 member 5; TCA, tricarboxylic acid cycle or Krebs cycle; UDPG, uridine diphosphate-glucose.
Paper: Carbohydrate and Amino Acid Metabolism as Hallmarks for Innate Immune Cell Activation and Function. Haoxin Zhao, et al. Cells. 2020 Mar;9(3):562. PMC7140477, F1
Pathway figure: Major carbohydrate metabolic pathways
